MNXR159938: O-antigen group O:40 polymerase yielding a very long O antigen chain length (100 repeat units)

Reaction: Periplasmic O antigen group O:40 polysaccharide with a very long chain length (100 repeat units) + 99 undecaprenyl diphosphate = 100 Periplasmic O antigen group O:40 repeat unit on undecaprenyl diphosphate carrier
Not balanced or not checked.

The same reaction in each source database:
- BiGG OA40PVL (O-antigen group O:40 polymerase yielding a very long O antigen chain length (100 repeat units)): 99 Undecaprenyl diphosphate + Periplasmic O antigen group O:40 polysaccharide with a very long chain length (100 repeat units) = 100 Periplasmic O antigen group O:40 repeat unit on undecaprenyl diphosphate carrier
